Pathway figure: Human and rodent adrenal steroidogenic pathways
Paper: ACTH Regulation of Adrenal SR-B1. Wen-Jun Shen, et al. Front Endocrinol (Lausanne). 2016;7:42. PMC4865504, F1
Possible Homo sapiens genes, matched automatically to the figure's text: HSD3B2, STAR, CYP11B1, CYP11B2, LDLR
Possible Mus musculus genes, matched automatically to the figure's text: Hsd3b2, Star, fc, Cyp11b1, Cyp11b2, Ldlr

Caption: Human and rodent adrenal steroidogenic pathways. In the adrenal, upon stimulation, cholesterol esters (CE) from the LDL endocytic pathway (human) or the SR-B1 selective pathway (rodents) are hydrolyzed by hormone-sensitive lipase (HSL) to release free cholesterol (FC) as the common precursor for steroidogenesis. FC, which can also be synthesized de novo within the ER, traffics to the outer mitochondrial membrane and is then transported into the inner mitochondrial membrane by StAR, where it is cleaved by CYP11A to pregnenolone, a common precursor for all other steroid hormones. The adrenal cortex is the site of steroid hormone synthesis and different steroidogenic enzymes are expressed in cells located within different zones of the adrenal cortex, resulting in different classes of steroid hormones being released from different layers. The cells of the zona glomerulosa synthesize aldosterone, the cells of the zona fasciculata synthesize cortisol, and the cells of the zona reticularis produce androgens. In rodents, there is a very low level of CYP17; consequently, corticosterone is the dominant glucocorticoid produced.
